Enterocins: Classification, Synthesis, Antibacterial Mechanisms and Food Applications
Enterocins: Classification, Synthesis, Antibacterial Mechanisms and Food Applications. Yajing Wu, et al. Molecules. 2022 Apr;27(7):2258. PMC9000605, F1

(Adapted from []) Schematic Diagram (A): The biosynthesis pathway of several class I enterocins (lanthipeptides): (1) formation of preenterocin; (2) modification of preenterocin by LanB and LanC and translocation of preenterocin by LanT; (3) histidine protein kinase (HPK) senses the presence of enterocin and autophosphorylates; (4) the phosphoryl group (P) is transferred to the response regulator (RR); (5) the transcription of regulated genes is activated by RR; (6) mature enterocin is processed and released under the regulation of LanP, LanI and Lan EFG. Schematic Diagram (B): The biosynthesis pathway of class II enterocins: (1) formation of the preenterocin and prepeptide of the induction factor (IF); (2) the precursors are processed and translocated by the ABC transporter and then mature enterocin and IF are released; (3) HPK senses the presence of autophosphorylates and IF; (4) the phosphoryl group (P) is transferred to the response regulator (RR); (5) the transcription of regulated genes is activated by RR; (6) producer immunity is achieved.
